Text mining of the figure suggests these Homo sapiens genes: WNK4, PC, CASR

Caption: Schematic representation of the signaling cascade activated by the CaSR that induces the arrival of ZO-2 to TJs. The presence of calcium in the extracellular media or of Gd3+ activates the CaSR present in the plasma membrane, which subsequently activates the Gαq/11 subunit that turns on a signaling cascade that leads to the activation of nPKCε. This kinase phosphorylates WNK4, which in turn phosphorylates ZO-2 triggering its disassembly from 14-3-3 and relocation to TJs. Residue S261 of ZO-2, located within a NLS, binds to 14-3-3σ and ζ and facilitates the importation of ZO-2 into the nucleus. Red lines, signaling pathway that leads to ZO-2 recruitment to the cell borders; blue lines, effect of drugs used in this study.
Paper: Activation of the Ca2+ sensing receptor and the PKC/WNK4 downstream signaling cascade induces incorporation of ZO-2 to tight junctions and its separation from 14-3-3. Elida Amaya, et al. Mol Biol Cell. 2019 Aug 15;30(18):2377-2398. PMC6741067, F14
Pathway figure: The signaling cascade activated by the CaSR that induces the arrival of ZO-2 to TJs
